7TM A
Organism: Homo sapiens
Source: HPMR, subclass

Members (267):
ACKR1, ACKR3, ACKR4, ADORA1, ADORA2A, ADORA2B, ADORA3, ADRA1A, ADRA1B, ADRA1D, ADRA2A, ADRA2B, ADRA2C, ADRB1, ADRB2, ADRB3, AGTR1, AGTR2, AMFR, APLNR, AVPR1A, AVPR1B, AVPR2, BDKRB1, BDKRB2, BRS3, BUD31, C3AR1, C5AR1, C5AR2, CCKAR, CCKBR, CCR1, CCR10, CCR2, CCR3, CCR4, CCR5, CCR6, CCR7, CCR8, CCR9, CCRL2, CHRM1, CHRM2, CHRM3, CHRM4, CHRM5, CNR1, CNR2
CX3CR1, CXCR1, CXCR2, CXCR3, CXCR4, CXCR5, CXCR6, CYSLTR1, CYSLTR2, DRD1, DRD2, DRD3, DRD4, DRD5, EDNRA, EDNRB, F2R, F2RL1, F2RL2, F2RL3, FFAR1, FFAR2, FFAR3, FFAR4, FPR1, FPR2, FPR3, FSHR, GALR1, GALR2, GALR3, GHSR, GNRHR2, GPBAR1, GPER1, GPR101, GPR119, GPR132, GPR135, GPR139, GPR141, GPR142, GPR146, GPR148, GPR150, GPR151, GPR152, GPR160, GPR161, GPR171
GPR173, GPR174, GPR176, GPR18, GPR182, GPR183, GPR19, GPR20, GPR21, GPR22, GPR25, GPR26, GPR27, GPR31, GPR32, GPR34, GPR35, GPR37L1, GPR39, GPR42, GPR45, GPR50, GPR52, GPR55, GPR61, GPR63, GPR65, GPR68, GPR78, GPR82, GPR83, GPR84, GPR85, GPR87, GPR88, GRPR, HCAR1, HCAR2, HCAR3, HCRTR1, HCRTR2, HEXIM1, HRH1, HRH2, HRH3, HRH4, HTR1A, HTR1B, HTR1E, HTR1F
HTR2A, HTR2B, HTR2C, HTR4, HTR5A, HTR6, HTR7, KISS1R, LGR4, LGR5, LGR6, LHCGR, LPAR2, LPAR3, LPAR4, LPAR5, LPAR6, LTB4R, LTB4R2, MAS1, MAS1L, MC1R, MC2R, MC3R, MC4R, MC5R, MCHR1, MCHR2, MRGPRD, MRGPRE, MRGPRF, MRGPRX1, MRGPRX2, MRGPRX3, MRGPRX4, MTNR1A, MTNR1B, NMBR, NMUR1, NMUR2, NPBWR1, NPBWR2, NPFFR1, NPFFR2, NPSR1, NPY1R, NPY2R, NPY4R, NPY5R, NPY6R
NTSR1, NTSR2, OPN1LW, OPN1MW, OPN1SW, OPN3, OPN4, OPN5, OPRK1, OPRL1, OPRM1, OXER1, OXGR1, OXTR, P2RY1, P2RY10, P2RY11, P2RY12, P2RY13, P2RY14, P2RY2, P2RY4, P2RY6, P2RY8, PRLHR, PROKR1, PROKR2, PTAFR, PTGDR, PTGDR2, PTGER1, PTGER2, PTGER3, PTGER4, PTGFR, PTGIR, QRFPR, RGR, RHO, RRH, RXFP1, RXFP2, RXFP3, RXFP4, S1PR2, S1PR3, S1PR4, S1PR5, SSTR1, SSTR2
SSTR3, SSTR4, SSTR5, SUCNR1, TAAR2, TAAR3P, TAAR5, TAAR6, TAAR8, TAAR9, TACR2, TBXA2R, TPRA1, TRHR, TSHR, UTS2R, XCR1